PHF7: innate immunity interactions
Curated in InnateDB. Organism: Homo sapiens.

APP physically associates with PHF7 (physical association). protein array, PMID 21832049